Pentose phosphate pathway in Brucella abortus (strain S19)

Class: Carbohydrate degradation

Sub-pathway: D-glyceraldehyde 3-phosphate and beta-D-fructose 6-phosphate from D-ribose 5-phosphate and D-xylulose 5-phosphate (non-oxidative stage)
Step 2 of 3: Transaldolase, gene tal (BAbS19_I16940), UniProt B2S7M9, EC 2.2.1.2
  D-sedoheptulose 7-phosphate + D-glyceraldehyde 3-phosphate = D-erythrose 4-phosphate + beta-D-fructose 6-phosphate [RHEA:17053]
  Location: Cytoplasm
  Evidence for the pathway: by sequence model
